VPS63 (SGD:S000004251)
GO-CAM causal activity model. Organism: Saccharomyces cerevisiae S288C.

Annotated activities:
- VPS63 acts in protein targeting to vacuole [high throughput mutant phenotypic: PMID 12134085]
- VPS63 has no recorded molecular function [no data found: GO_REF:0000015]
Other statements:
- VPS63 has no recorded location [no data found: GO_REF:0000015]